Relations of Homo sapiens ARHGEF25 in Comparative Toxicogenomics Database, through Pathway Commons
Gene-to-gene relations here were derived automatically, often by joining two papers through a shared chemical. They need not mean that one gene acts on the other.

ARHGEF25 has its expression controlled by NOG [PMID 27188386]; TGFB1 [PMID 30165855].
ARHGEF25 is affected by 17beta-estradiol [PMID 30165855, 31614463]; 3,3',5-triiodo-L-thyronine [PMID 23397585]; Arsenic [PMID 25304211]; FR900359 [PMID 37730182]; N(alpha)-methyl-L-tryptophan [PMID 31054353]; Resveratrol [PMID 23557933]; acrylamide [PMID 32763439]; benzo[a]pyrene [PMID 27901495]; bis(2-ethylhexyl) phthalate [PMID 31163220]; copper(II) sulfate [PMID 19549813]; dorsomorphin [PMID 27188386]; doxorubicin [PMID 29803840]; mercury dibromide [PMID 26272509, 27188386]; phenylmercury acetate [PMID 26272509, 27188386]; silicon dioxide [PMID 23806026]; sodium arsenite [PMID 34032870]; valproic acid [PMID 25979313, 29154799].